EC 3.4.21.92: Endopeptidase Clp (BRENDA) (part 3 of 5)
Reaction: Hydrolysis of proteins to small peptides in the presence of ATP and Mg2+. alpha-Casein is the usual test substrate. In the absence of ATP, only oligopeptides shorter than five residues are hydrolysed (such as succinyl-Leu-Tyr-/-NHMec; and Leu-Tyr-Leu-/-Tyr-Trp, in which cleavage of the -Tyr-/-Leu- and -Tyr-/-Trp bonds also occurs)

Inhibitors (-) (continued):
- rufomycin I (cyclic peptide with potent and selective in vitro activity against Mycobacterium tuberculosis and Mycobacterium abscessus. Compound significantly decreases the proteolytic capabilities of the ClpC1/P1/P2 complex to degrade casein, while having no significant effect on the ATPase activity of ClpC1); Mycobacterium tuberculosis [Choules 2019]
- Succinyl-Leu-Tyr 4-methylcoumarin 7-amide (at high concentrations complete inhibition of casein breakdown); Escherichia coli [Woo 1989]
- Xaa-Tyr-Leu-Tyr-Trp (competitive to succinyl-Leu-Tyr 4-methylcoumarin 7-amide degradation); Escherichia coli [Maurizi 1994]

Ki:
- 0.004 mM for 3-(4-methoxyphenyl)-4-(pent-4-ynyl)oxetan-2-one; Staphylococcus aureus [Boettcher 2008]
- 0.006 mM for 3-butyl-4-(pent-4-ynyl)oxetan-2-one; Staphylococcus aureus [Boettcher 2008]
- 0.031 mM for 3-(non-8-ynyl)-4-(pent-4-ynyl)oxetan-2-one; Staphylococcus aureus [Boettcher 2008]

IC50:
- 98 mM for 1-[4-(4-ethynylbenzoyl)-1,1-dioxido-1,2-thiazetidin-2-yl]ethanone (pH not specified in the publication, temperature not specified in the publication); Staphylococcus aureus [Gersch 2014]

KM:
- 0.000043 mM for fEGFP-ssrA (presence of adaptor protein SspB, pH 7.6, 30°C); Escherichia coli [Shi 2018]
- 0.0005 mM for Arc-ssrA (wild type in the presence of SspB); Escherichia coli [Farrell 2007]
- 0.00056 mM for fEGFP-ssrA (absence of adaptor protein SspB, pH 7.6, 30°C); Escherichia coli [Shi 2018]
- 0.0012 mM for Arc-ssrA (wild type); Escherichia coli [Farrell 2007]
- 0.0024 mM for CM-titin-ssrA (wild type); Escherichia coli [Farrell 2007]
- 0.0044 mM for Lambda O Arc (AKH mutant); Escherichia coli [Farrell 2007]
- 0.011 mM for Lambda O CM-titiin (AKH mutant); Escherichia coli [Farrell 2007]
- 0.011 mM for Lambda O CM-titiin (lambda O CM-titii); Escherichia coli [Farrell 2007]
- 0.013 mM for Lambda O Arc (wild type); Escherichia coli [Farrell 2007]
- 0.02 mM for Arc-ssrA (AKH mutant in the presence of SspB); Escherichia coli [Farrell 2007]
- 0.04 mM for insulin chain B (wild-type ClpP); Escherichia coli [Jennings 2008]
- 0.041 mM for Lambda O CM-titiin (lambda O CM-titii); Escherichia coli [Farrell 2007]
- 0.041 mM for Lambda O CM-titiin (wild type); Escherichia coli [Farrell 2007]
- 0.065 mM for Suc-LLVY-4-methylcoumarin-7-amide (30°C, pH 7.0); Plasmodium falciparum [El Bakkouri 2010]
- 0.065 mM for Suc-LLVY-4-methylcoumarin-7-amide (succinyl-LLVY-7-amido-4-methylcoumarin); Plasmodium falciparum [El Bakkouri 2010]
- 0.08 mM for CM-titin-ssrA (AKH mutant); Escherichia coli [Farrell 2007]
- 0.14 mM for Arc-ssrA (AKH mutant); Escherichia coli [Farrell 2007]
- 0.21 mM for ATP (for hydrolysis of both casein and ATP); Escherichia coli [Hwang 1988]
- 0.2167 mM for insulin chain B (ClpPDELTAN); Escherichia coli [Jennings 2008]
- 0.3167 mM for insulin chain B (ClpAP); Escherichia coli [Jennings 2008]
- 0.52 mM for N-succinyl-Leu-Tyr-7-amido-4-methylcoumarin (mutant L144M, pH and temperature not specified in the publication); Staphylococcus aureus [Geiger 2011]
- 0.58 mM for N-succinyl-Leu-Tyr-7-amido-4-methylcoumarin (wild-type, pH and temperature not specified in the publication); Staphylococcus aureus [Geiger 2011]
- 0.8 mM for N-succinyl-Leu-Tyr-7-amido-4-methylcoumarin (wild-type, non-reducing conditions, 4°C, pH not specified in the publication); Escherichia coli [Kimber 2010]
- 1 mM for N-succinyl-Leu-Tyr-7-amido-4-methylcoumarin (wild-type, reducing conditions, 4°C, pH not specified in the publication); Escherichia coli [Kimber 2010]
- 1.1 mM for N-succinyl-Leu-Tyr-7-amido-4-methylcoumarin (mutant A153C, reducing conditions, 4°C, pH not specified in the publication); Escherichia coli [Kimber 2010]
- 1.3 mM for N-Succinyl-Leu-Tyr 4-methylcoumarin 7-amide; Escherichia coli [Woo 1989]

kcat:
- 0.000036 s-1 for succinyl-LLVY-7-amido-4-methylcoumarin (30°C, pH 7.0, PfClpP is a very weak peptidase on its own); Plasmodium falciparum [El Bakkouri 2010]
- 0.003 s-1 for N-succinyl-Leu-Tyr-7-amido-4-methylcoumarin (mutant L144M, pH and temperature not specified in the publication); Staphylococcus aureus [Geiger 2011]
- 0.0077 s-1 for fEGFP-ssrA (presence of adaptor protein SspB, pH 7.6, 30°C); Escherichia coli [Shi 2018]
- 0.0083 s-1 for fEGFP-ssrA (absence of adaptor protein SspB, pH 7.6, 30°C); Escherichia coli [Shi 2018]
- 0.093 s-1 for N-succinyl-Leu-Tyr-7-amido-4-methylcoumarin (wild-type, pH and temperature not specified in the publication); Staphylococcus aureus [Geiger 2011]
- 0.33 s-1 for insulin chain B (ClpAP); Escherichia coli [Jennings 2008]
- 0.34 s-1 for insulin chain B (ClpPDELTAN); Escherichia coli [Jennings 2008]
- 0.35 s-1 for insulin chain B (wild-type ClpP); Escherichia coli [Jennings 2008]
- 0.5 s-1 for glucagon (value below); Escherichia coli [Maurizi 1994]
- 0.5 s-1 for N-succinyl-Leu-Tyr-7-amido-4-methylcoumarin (mutant A153C, reducing conditions, 4°C, pH not specified in the publication); Escherichia coli [Kimber 2010]
- 0.5 s-1 for oxidized insulin B-chain (value below); Escherichia coli [Maurizi 1994]
- 1.17 s-1 for ATP (ATPase activity); Escherichia coli [Maurizi 1994]
- 13.3 s-1 for Phe-Ala-Pro-His-Met-Ala-Leu-Val-Pro-Val; Escherichia coli [Maurizi 1994]
- 15.8 s-1 for N-succinyl-Leu-Tyr-7-amido-4-methylcoumarin (wild-type, reducing conditions, 4°C, pH not specified in the publication); Escherichia coli [Kimber 2010]
- 2.17 s-1 for ATP (proteolysis); Escherichia coli [Maurizi 1994]
- 9.6 s-1 for N-succinyl-Leu-Tyr-7-amido-4-methylcoumarin (wild-type, non-reducing conditions, 4°C, pH not specified in the publication); Escherichia coli [Kimber 2010]

Function:
- malfunction (ClpP1 is essential for viability. The gene can only be deleted from the chromosome when a second functional copy is provided. Over-expression of clpP1 has no effect on growth in aerobic culture or viability under anaerobic conditions or during nutrient starvation); Mycobacterium tuberculosis [Ollinger 2012]
- malfunction (a point mutation from G to A at nucleotide 2317 of ClpC1 on chromosome V of Arabidopsis is responsible for the irm1 phenotype (typical Fe-deficiency chlorosis)); Arabidopsis thaliana [Wu 2010]
- malfunction (both FlhD and FlhC regulator proteins accumulate markedly following ClpXP depletion, and their half-lives are significantly longer in the mutant cells); Escherichia coli [Kitagawa 2011]
- malfunction (clpP2 over-expression is toxic); Mycobacterium tuberculosis [Ollinger 2012]
- malfunction (deletion of clpX and clpP suppresses temperature-sensitive filamentation of cells carrying the ftsZ84 allele and reduces FtsZ84 degradation, consistent with ClpXP (two-component protease composed of ClpX and ClpP) playing a role in modulating the level of FtsZ (a tubulin-like protein)); Escherichia coli [Camberg 2011]
- malfunction (in a DELTAclpP strain, 288 genes show significant changes in relative transcript amounts as compared with the parent. Similarly, 242 genes are differentially expressed by a DELTAclpX strain. Several genes associated with cell growth are down-regulated in both mutants, consistent with the slow-growth phenotype of the DELTAclp strains. Among the up-regulated genes are those encoding enzymes required for the biosynthesis of intracellular polysaccharides and malolactic fermentation. Expression of several genes known or predicted to be involved in competence and mutacin production are down-regulated in the DELTAclp strains); Streptococcus mutans [Kajfasz 2011]
- malfunction (in a division-defective strain, DELTAminC, the additional deletion of clpX or clpP delays cell division and exacerbates filamentation); Escherichia coli [Camberg 2011]
- metabolism (presence of ATP favours assembly and ADP dissociation of the hexameric assembly. Subunit exchange kinetics is at least one order of magnitude slower than the ATP hydrolysis rate, and ClpB dynamics and activity are related processe. DnaK and substrate proteins regulate the ATPase activity and dynamics of ClpB); Escherichia coli [Aguado 2015]
- physiological function (Azotobacter vinelandii carries a duplicated copy of the ATPase component of the ubiquitous ClpXP protease (ClpX2), which is induced under nitrogen fixing conditions. Inactivation of clpX2 results in the accumulation of NifB and NifEN and a defect in diazotrophic growth, especially when iron is in short supply); Azotobacter vinelandii [Martinez-Noel 2011]
- physiological function (Clp chaperones ClpX and ClpC1 require the intact interaction face of subunit ClpP2 to support degradation. Binding results in an asymmetric complex where chaperones only bind to the ClpP2 side of the proteolytic core); Mycobacterium tuberculosis [Leodolter 2015]
- physiological function (ClpC1 is involved in Fe homeostasis in leaves); Arabidopsis thaliana [Wu 2010]
- physiological function (ClpC1-catalyzed unfolding of an SsrA-tagged protein is negatively impacted by association with the ClpS adaptor protein. ClpS-dependent inhibition of ClpC1-catalyzed SsrA-dependent protein unfolding does not require the ClpC1 N-terminal domain but instead requires the presence of an interaction surface located in the ClpC1 middle domain); Mycobacterium tuberculosis [Marsee 2018]
- physiological function (ClpP enhances the unfolding activity of ClpX); Escherichia coli [Maillard 2011]
- physiological function (ClpXP positively regulates T3SS through RpoS degradation. In addition to the regulation of T3SS, ClpXP protease, RssB, and RpoS play a role in pectinolytic enzyme production and virulence of Dickeya dadantii); Dickeya dadantii [Li 2010]
- physiological function (ClpXP protease consists of the ClpX hexamer and the ClpP peptidase. Small-molecule acyldepsipeptides such as ADEP-2B compete with the IGF loops of ClpX for ClpP-cleft binding and cause exceptionally rapid dissociation of otherwise stable ClpXP complexes, suggesting that the IGF-loop interactions with ClpP must be highly dynamic); Escherichia coli [Amor 2016]
- physiological function (ClpXP protease of Escherichia coli consists of the AAA+ ClpX unfoldase and the associated ClpP compartmental peptidase. Once the substrate is unfolded, ClpX translocates the unfolded polypeptide into the degradation chamber of ClpP in steps of five to eight amino acids per power stroke); Escherichia coli [Nager 2011]
- physiological function (ClpXP protease tightly regulates the flagellar expression by degrading the FlhD/FlhC master regulator in EHEC. The flagellar regulon in EHEC might be controlled by ClpXP protease through two pathways, namely post-translational control of the FlhD/FlhC master regulator by degrading them and transcriptional control of the flhDC operon through the locus of enterocyte effacement (LEE)-encoded GrlR-GrlA regulatory system); Escherichia coli [Kitagawa 2011]
- physiological function (a mutant strain lacking the N-terminal domain of ClpX is not viable); Caulobacter vibrioides [Bhat 2013]
- physiological function (accessory proteins ClpT1 and ClpT2 regulate the assembly of the Clp proteolytic core in vascular plants); Arabidopsis thaliana [Sjoegren 2011]
- physiological function (adaptor protein MecA specifically interacts with both central competence regulator sigmax and protease ClpC, suggesting the formation of a ternary sigmaX-MecA-ClpC complex. MecA ultimately targets sigmaX for its degradation by the ClpCP protease in an ATP-dependent manner. A short sequence of 18 amino acids in the N-terminal domain of sigmaX is essential for the interaction with MecA and subsequent sigmaX degradation. Increased transformability of a MecA-deficient strain in the presence of subinducing SigX-inducing peptide concentrations suggests that the MecA-ClpCP proteolytic complex acts as an additional locking device to prevent competence under inappropriate conditions); Streptococcus thermophilus [Wahl 2014]
- physiological function (arginine-phosphate and arginine-phosphorylated proteins bind to subunit ClpC1 N-terminal domain and induce millisecond dynamics. These dynamics are caused by conformational changes and do not result from unfolding or oligomerization of this domain); Mycobacterium tuberculosis [Weinhaeupl 2018]
- physiological function (both protein and small-molecule activators of ClpP allosterically control the ClpP barrel conformation. Acyldepsipeptides in addition to opening the axial pore directly stimulate ClpP activity through cooperative binding. ClpP activation thus reaches beyond active site accessibility and also involves conformational control of the catalytic residues. Substoichiometric amounts of acyldepsipeptide potently prevent binding of ClpX to ClpP and, at the same time, partially inhibit ClpP through conformational perturbance. The hydrophobic binding pocket is a major conformational regulatory site with implications for both ClpXP proteolysis and acyldepsipeptide -based anti-bacterial activity); Staphylococcus aureus [Gersch 2015]
- physiological function (deletion of the clpP gene results in a mutant strain displaying reduced growth at high temperatures and under several other stress conditions. The mutant exhibits an increased ability to take up iron in vitro compared to the wild-type strain and displays rough and irregular surfaces and increased cell volume relative to the wild-type strain. The mutant shows decreased biofilm formation. The expression of 16 genes is changed by the deletion of the clpP gene); Actinobacillus pleuropneumoniae [Xie 2013]
- physiological function (highly specific association between HSP100 chaperone ClpC and the ClpP3/R core. Two conserved sequences in the N-terminus of ClpR and one in the N-terminus of ClpP3 are crucial for the ClpC-ClpP3/R sdubunit association. These N-terminal domains also influence the stability of the ClpP3/R core complex itself. A unique C-terminal sequence just downstream of the P-loop region previously in ClpC confers specificity for the ClpP3/R core and prevents association with Escherichia coli ClpP); Synechococcus elongatus [Tryggvesson 2012]
- physiological function (plants defective in the chloroplast caseinolytic protease Clp system are specifically impaired in copper transporter PAA2/HMA8 protein turnover on media containing elevated copper concentrations); Arabidopsis thaliana [Tapken 2015]
- physiological function (proteins phosphorylated on arginine residues are selectively targeted to ClpC-ClpP. Arginine phosphorylation by the McsB kinase is required and sufficient for the degradation of substrate proteins. The ClpCP protease complex alone is not active. The docking site for phosphoarginine is located in the amino-terminal domain of the ClpC ATPase); Bacillus subtilis [Trentini 2016]
- physiological function (proteolysis of the LexA N-terminal domain is dependent on ClpP. In the absence of the proteolytic subunit ClpP, or one or both of the Clp ATPases, ClpX and ClpC, the LexA domains are stabilized after autocleavage); Staphylococcus aureus [Cohn 2011]
- physiological function (purified ClpXP added to a cell-free transcription-translation system that uses Escherichia coli S30 cell extract, has very low proteolytic activity. Addition of exogenous ATP and an energy regeneration system improves activity); Escherichia coli [Shi 2018]
- physiological function (reducing the levels of mitochondrial ClpP or ClpX renders human cancer cells more sensitive to cisplatin. Overexpression of ClpP desensitizes cells to cisplatin. Cisplatin resistance correlates with decreased cellular accumulation of cisplatin and decreased levels of diguanosine-cisplatin adducts in both mitochondrial and genomic DNA. Higher levels of cisplatin-DNA adducts are found in cells in which ClpP has been depleted. Changes in the levels of ClpP have no effect on the levels of copper transporter CTR1. The levels of copper efflux pumps ATP7A and ATP7B are increased when ClpPwas overexpressed); Homo sapiens [Zhang 2016]

Expression:
- proteolytic subunits ClpP1 and ClpP2 are co-expressed under normal growth conditions with a single promoter region for the clpP1P2 operon; Mycobacterium tuberculosis [Personne 2013]
- up-regulated (stress conditions enhance the mRNA expression of subunit ClpP2); Mycobacterium tuberculosis [Li 2014]

Localisation:
- ClpC and ClpP localize to the cell poles of competent cells; Bacillus subtilis [Hahn 2009]
- no protein detected in the thylakoid fraction; Pisum sativum [Halperin 2001]
- apicoplast; Plasmodium falciparum [El Bakkouri 2010]
- chloroplast; Arabidopsis thaliana, Chlamydomonas reinhardtii [Peltier 2001, Nakagawara 2007, Sjoegren 2006, Sjoegren 2011, Derrien 2012, Tapken 2015]
- chloroplast (both subunits, ClpP and ClpC found in the stroma); Pisum sativum [Halperin 2001]
- cytoplasm; Escherichia coli [Maurizi 1991]
- cytosol; Synechococcus elongatus [Stanne 2007]
- membrane; Synechococcus elongatus [Stanne 2007]
- mitochondrion; Populus tremula, Homo sapiens, Mus musculus, Caenorhabditis elegans [Porankiewicz 1999, Guillon 2009, Hansen 2008, Zhang 2016]
- nucleus; Plasmodium falciparum [Lin 2009]
- plastid; Chlorella vulgaris, Epifagus virginiana, Fritillaria agrestis, Solanum lycopersicum, Marchantia polymorpha, Nicotiana tabacum, Oryza sativa, Pinus contorta, Pinus thunbergii, Triticum aestivum, Zea mays, Chlamydomonas moewusii, Arabidopsis thaliana [Porankiewicz 1999, Zheng 2006]
- soluble; Mycobacterium avium subsp. paratuberculosis [Gumber 2009]

Source tissue:
- decreased expression of the mitochondrial protein quality control proteases Lon and ClpP, both at the RNA and protein level, in patients with an autosomal dominant form of hereditary spastic paraplegia (SPG13); Homo sapiens [Hansen 2008]
- BEL-7404-CP20 cell; Homo sapiens [Zhang 2016]
- heart; Mus musculus [Guillon 2009]
- KB-CP20 cell; Homo sapiens [Zhang 2016]
- leaf; Arabidopsis thaliana [Sjoegren 2006, Wu 2010]
- lymphoblastoid cell line (reduced level of the Lon and ClpP proteins in SPG13 patient cells as compared with controls); Homo sapiens [Hansen 2008]
- skin fibroblast cell line (reduced level of the Lon and ClpP proteins in SPG13 patient cells as compared with controls); Homo sapiens [Hansen 2008]

Post-translational modification:
- proteolytic modification (both subunits ClpP1 and ClpP2 are translated as propeptides. ClpP1 is processed between residues Met7 and Arg8); Mycobacterium tuberculosis [Leodolter 2015]

Variants:
- RKH loops are important for in substrate recognition; Escherichia coli [Farrell 2007]
- a clpC knockout strain expressing ComGA-GFP fails to exhibit delocalization. Polar accumulation of McsB-YFP is more intense in a clpC knockout; Bacillus subtilis [Hahn 2009]
- antisense clpR4 repression lines with up to 90% loss of wild-type enzyme level, phenotype results in slow growth and leaf variegation. Chlorosis is most severe in younger leaves, exhibiting impaired chloroplast development and mesophyll cell differentiation; Arabidopsis thaliana [Zheng 2006]
- enzyme complex ClpPRS consists of five ClpP protease molecules, four nonproteolytic ClpR molecules, and two associated ClpS molecules. Introduction of ClpR2 insertion mutant results in reduced accumulation of complex, leading to pale-green phenotype with delayed shoot development, smaller chloroplasts, decreased thylakoid accumulation, and increased plastoglobule accumulation; Arabidopsis thaliana [Rudella 2006]
- enzyme deletion mutant, markedly diminished global protein degradation, bulk protein is rendered prone to aggregation; Bacillus subtilis [Kock 2004]
- in the absence of ClpA, deletion of the ClpP N-terminus increases the initial degradation rate of large peptide substrates 5-15fold. ClpPDELTAN accelerates degradation of insulin chain B and induces distinct rapid and slow phases of product formation. The distinct slow phase of product formation is eliminated by the addition of hydroxylamine, truncation of the N-terminus leads to stabilization of the acyl-enzyme intermediate; Escherichia coli [Jennings 2008]
- in the clpP mutant (strain SG22159), no degradation of the alkaline phosphatase-aggregate takes place; Escherichia coli [Jana 2009]
- isoform ClpP1 inactivation mutant, little or no net degradation of chlorophyll under conditions that drive chlorophyll degradation in wild-type. Isoform ClpP2 inactivation mutant, chlorophyll degradation is similar to wild-type; Synechococcus elongatus [Barker-Astrom 2005]
- labeling with 13Cmethyl-methanethiosulfonate (13C-MMTS) at the N-termini of the subunits comprising the Escherichia coli ClpP protease that reveals multiple conformations of gating residues in this complex. These N-terminal residues adopt a single conformation upon gate opening; Escherichia coli [Religa 2011]
- mutant overexpressing chlorophyllide a oxygenase are mutagenized by incubation in ethylmethane sulfonate. One mutant has a defect in the ClpC1 subunit of the Clp protease; Arabidopsis thaliana [Nakagawara 2007]
- spontaneously generated mutants resistant to rufomycin I involve seven unique single nucleotide polymorphism mutations at three distinct codons within the N-terminal domain of clpC1 (V13, H77, and F80); Mycobacterium tuberculosis [Choules 2019]
- transcription of luxR(mA) is significantly repressed in the clpP mutant, and introduction of luxR(mA) restored, in part, massetolide biosynthesis and swarming motility of the clpP mutant. Addition of casamino acids enhances the transcription of luxR(mA) and massABC in the clpP mutant, leading to a partial rescue of massetolide production and swarming motility; Pseudomonas fluorescens [de Bruijn 2009]
- A153C (the structure of a crosslinked Escherichia coli ClpP are determined in which the two heptameric rings of ClpP are held together by disulfide bonds. While all Escherichia coli ClpP structures solved to date are in the extended state, the crosslinked ClpP structure is found to be in the compact state. Under reducing condition Km (N-succinyl-Leu-Tyr-7-amido-4-methylcoumarin) is similar to wild-type but kcat is 32fold lower. Under non-reducing conditions mutant is inactive and does not bind its cognate chaperone); Escherichia coli [Kimber 2010]
- A153P (crystallization data, disruption of handle region resulting in an altered ring-ring dimerization interface); Streptococcus pneumoniae [Gribun 2005]
- Delta1-10 (deletion of the N-terminal 10, 14, or 17 residues of mature ClpP allows these mutants to degrade alpha-casein, a natively unfolded protein); Escherichia coli [Lee 2010]
- DELTA1-14 (deletion of the N-terminal 10, 14, or 17 residues of mature ClpP allows these mutants to degrade alpha-casein, a natively unfolded protein); Escherichia coli [Lee 2010]
- DELTA1-17 (deletion of the N-terminal 10, 14, or 17 residues of mature ClpP allows these mutants to degrade alpha-casein, a natively unfolded protein); Escherichia coli [Lee 2010]
- E135A (mutant shows no activity); Staphylococcus aureus [Geiger 2011]
- E135R (mutant shows no activity); Staphylococcus aureus [Geiger 2011]
- E8A/R12A/E14A/R15A (residues 8-15 form the channel loop of the pore: when charged residues in the channel (amino acids 8-15) are changed with alanine this mutant cleaves the decapeptide at a rate 8fold faster than observed with wild-type ClpP but cleaves the dipeptide at a comparable rate. Mutant shows a substantial GFP-ssrA degradation similar to wild-type); Escherichia coli [Lee 2010]
- E8G/Q9G/T10G/S11G/R12G/G13G/E14G/R15G (residues 8-15 form the channel loop of the pore: when replaced with eight glycines this mutant cleaves the decapeptide at a rate 8fold faster than observed with wild-type ClpP but cleaves the dipeptide at a comparable rate. Mutant shows a much slower degradation of GFP-ssrA); Escherichia coli [Lee 2010]
- E8G/R12G/E14G/R15G (residues 8-15 form the channel loop of the pore: when charged residues in the channel (amino acids 8-15) are changed with glycine this mutant cleaves the decapeptide at a rate 8fold faster than observed with wild-type ClpP but cleaves the dipeptide at a comparable rate. Mutant shows a much slower degradation of GFP-ssrA); Escherichia coli [Lee 2010]

References:
[Maurizi 1994] Maurizi, M.R.; Thompson, M.W.; Singh, S.K.; Kim, S.H. Endopeptidase Clp: ATP-dependent Clp protease from Escherichia coli (1994), Methods Enzymol., 244, 314-331.
[Hwang 1988] Hwang, B.J.; Woo, K.M.; Goldberg, A.L.; Chung, C.H. Protease Ti, a new ATP-dependent protease in Escherichia coli, contains protein-activated ATPase and proteolytic functions in distinct subunits (1988), J. Biol. Chem., 263, 8727-8734.
[Woo 1989] Woo, K.M.; Chung, W.J.; Ha, D.B.; Goldberg, A.L.; Chung, C.H. Protease Ti from Escherichia coli requires ATP hydrolysis for protein breakdown but not for hydrolysis of small peptides (1989), J. Biol. Chem., 264, 2088-2091.
[Maurizi 1991] Maurizi, M.R. ATP-promoted interaction between Clp A and Clp P in activation of Clp protease from Escherichia coli (1991), Biochem. Soc. Trans., 19, 719-723.
[Peltier 2001] Peltier, J.B.; Ytterberg, J.; Liberles, D.A.; Roepstorff, P.; van Wijk, K.J. Identification of a 350-kDa ClpP protease complex with 10 different Clp isoforms in chloroplasts of Arabidopsis thaliana (2001), J. Biol. Chem., 276, 16318-16327.
[Porankiewicz 1999] Porankiewicz, J.; Wang, J.; Clarke, A.K. New insights into the ATP-dependent Clp protease: Escherichia coli and beyond (1999), Mol. Microbiol., 32, 449-458.
[Halperin 2001] Halperin, T.; Ostersetzer, O.; Adam, Z. ATP-dependent association between subunits of Clp protease in pea chloroplasts (2001), Planta, 213, 614-619.
[Barker-Astrom 2005] Barker-Astrom, K.; Schelin, J.; Gustafsson, P.; Clarke, A.K.; Campbell, D.A. Chlorosis during nitrogen starvation is altered by carbon dioxide and temperature status and is mediated by the ClpP1 protease in Synechococcus elongatus (2005), Arch. Microbiol., 183, 66-69.
[Kock 2004] Kock, H.; Gerth, U.; Hecker, M. The ClpP peptidase is the major determinant of bulk protein turnover in Bacillus subtilis (2004), J. Bacteriol., 186, 5856-5864.
[Gribun 2005] Gribun, A.; Kimber, M.S.; Ching, R.; Sprangers, R.; Fiebig, K.M.; Houry, W.A. The ClpP double ring tetradecameric protease exhibits plastic ring-ring interactions, and the N termini of its subunits form flexible loops that are essential for ClpXP and ClpAP complex formation (2005), J. Biol. Chem., 280, 16185-16196.
[Rudella 2006] Rudella, A.; Friso, G.; Alonso, J.M.; Ecker, J.R.; van Wijk, K.J. Downregulation of ClpR2 leads to reduced accumulation of the ClpPRS protease complex and defects in chloroplast biogenesis in Arabidopsis (2006), Plant Cell, 18, 1704-1721.
[Zheng 2006] Zheng, B.; Macdonald, T.M.; Sutinen, S.; Hurry, V.; Clarke, A.K. A nuclear-encoded ClpP subunit of the chloroplast ATP-dependent Clp protease is essential for early development in Arabidopsis thaliana (2006), Planta, 224, 1103-1115.
[Nakagawara 2007] Nakagawara, E.; Sakuraba, Y.; Yamasato, A.; Tanaka, R.; Tanaka, A. Clp protease controls chlorophyll b synthesis by regulating the level of chlorophyllide a oxygenase (2007), Plant J., 49, 800-809.
[Stanne 2007] Stanne, T.M.; Pojidaeva, E.; Andersson, F.I.; Clarke, A.K. Distinctive types of ATP-dependent Clp proteases in cyanobacteria (2007), J. Biol. Chem., 282, 14394-14402.
[Farrell 2007] Farrell, C.M.; Baker, T.A.; Sauer, R.T. Altered specificity of a AAA+ protease (2007), Mol. Cell, 25, 161-166.
[Sjoegren 2006] Sjoegren, L.L.; Stanne, T.M.; Zheng, B.; Sutinen, S.; Clarke, A.K. Structural and functional insights into the chloroplast ATP-dependent Clp protease in Arabidopsis (2006), Plant Cell, 18, 2635-2649.
[Jennings 2008] Jennings, L.D.; Bohon, J.; Chance, M.R.; Licht, S. The ClpP N-terminus coordinates substrate access with protease active site reactivity (2008), Biochemistry, 47, 11031-11040.
[Jana 2009] Jana, B.; Panja, S.; Saha, S.; Basu, T. Mechanism of protonophores-mediated induction of heat-shock response in Escherichia coli (2009), BMC Microbiol., 9, 20.
[Guillon 2009] Guillon, B.; Bulteau, A.L.; Wattenhofer-Donze, M.; Schmucker, S.; Friguet, B.; Puccio, H.; Drapier, J.C.; Bouton, C. Frataxin deficiency causes upregulation of mitochondrial Lon and ClpP proteases and severe loss of mitochondrial Fe-S proteins (2009), FEBS J., 276, 1036-1047.
[Boettcher 2008] Boettcher, T.; Sieber, S.A. Beta-lactones as specific inhibitors of ClpP attenuate the production of extracellular virulence factors of Staphylococcus aureus (2008), J. Am. Chem. Soc., 130, 14400-14401.
[de Bruijn 2009] de Bruijn, I.; Raaijmakers, J.M. Regulation of cyclic lipopeptide biosynthesis in Pseudomonas fluorescens by the ClpP protease (2009), J. Bacteriol., 191, 1910-1923.
[Hahn 2009] Hahn, J.; Kramer, N.; Briley, K.; Dubnau, D. McsA and B mediate the delocalization of competence proteins from the cell poles of Bacillus subtilis (2009), Mol. Microbiol., 72, 202-215.
[Hansen 2008] Hansen, J.; Corydon, T.J.; Palmfeldt, J.; Duerr, A.; Fontaine, B.; Nielsen, M.N.; Christensen, J.H.; Gregersen, N.; Bross, P. Decreased expression of the mitochondrial matrix proteases Lon and ClpP in cells from a patient with hereditary spastic paraplegia (SPG13) (2008), Neuroscience, 153, 474-482.
[Gumber 2009] Gumber, S.; Taylor, D.L.; Whittington, R.J. Evaluation of the immunogenicity of recombinant stress-associated proteins during Mycobacterium avium subsp. paratuberculosis infection: Implications for pathogenesis and diagnosis (2009), Vet. Microbiol., 137, 290-296.
[Lin 2009] Lin, W.; Chan, M.; Sim, T.S. Atypical caseinolytic protease homolog from Plasmodium falciparum possesses unusual substrate preference and a functional nuclear localization signal (2009), Parasitol. Res., 105, 1715-1722.
[Geiger 2011] Geiger, S.; Boettcher, T.; Sieber, S.; Cramer, P. A conformational switch underlies ClpP protease function (2011), Angew. Chem. Int. Ed. Engl., 50, 5749-5752.
[Wu 2010] Wu, H.; Ji, Y.; Du, J.; Kong, D.; Liang, H.; Ling, H.Q. ClpC1, an ATP-dependent Clp protease in plastids, is involved in iron homeostasis in Arabidopsis leaves (2010), Ann. Bot., 105, 823-833.
[Maillard 2011] Maillard, R.A.; Chistol, G.; Sen, M.; Righini, M.; Tan, J.; Kaiser, C.M.; Hodges, C.; Martin, A.; Bustamante, C. ClpX(P) generates mechanical force to unfold and translocate its protein substrates (2011), Cell, 145, 459-469.
[Religa 2011] Religa, T.L.; Ruschak, A.M.; Rosenzweig, R.; Kay, L.E. Site-directed methyl group labeling as an NMR probe of structure and dynamics in supramolecular protein systems: applications to the proteasome and to the ClpP protease (2011), J. Am. Chem. Soc., 133, 9063-9068.
[Camberg 2011] Camberg, J.L.; Hoskins, J.R.; Wickner, S. The interplay of ClpXP with the cell division machinery in Escherichia coli (2011), J. Bacteriol., 193, 1911-1918.
[Ollinger 2012] Ollinger, J.; OMalley, T.; Kesicki, E.A.; Odingo, J.; Parish, T. Validation of the essential ClpP protease in Mycobacterium tuberculosis as a novel drug target (2012), J. Bacteriol., 194, 663-668.
[Lee 2010] Lee, M.E.; Baker, T.A.; Sauer, R.T. Control of substrate gating and translocation into ClpP by channel residues and ClpX binding (2010), J. Mol. Biol., 399, 707-718.
[El Bakkouri 2010] El Bakkouri, M.; Pow, A.; Mulichak, A.; Cheung, K.L.; Artz, J.D.; Amani, M.; Fell, S.; de Koning-Ward, T.F.; Goodman, C.D.; McFadden, G.I.; Ortega, J.; Hui, R.; Houry, W.A. The Clp chaperones and proteases of the human malaria parasite Plasmodium falciparum (2010), J. Mol. Biol., 404, 456-477.
[Nager 2011] Nager, A.R.; Baker, T.A.; Sauer, R.T. Stepwise unfolding of a beta-barrel protein by the AAA+ ClpXP protease (2011), J. Mol. Biol., 413, 4-16.
[Kajfasz 2011] Kajfasz, J.K.; Abranches, J.; Lemos, J.A. Transcriptome analysis reveals that ClpXP proteolysis controls key virulence properties of Streptococcus mutans (2011), Microbiology, 157, 2880-2890.
[Kitagawa 2011] Kitagawa, R.; Takaya, A.; Yamamoto, T. Dual regulatory pathways of flagellar gene expression by ClpXP protease in enterohaemorrhagic Escherichia coli (2011), Microbiology, 157, 3094-3103.
[Cohn 2011] Cohn, M.T.; Kjelgaard, P.; Frees, D.; Penades, J.R.; Ingmer, H. Clp-dependent proteolysis of the LexA N-terminal domain in Staphylococcus aureus (2011), Microbiology, 157, 677-684.
[Martinez-Noel 2011] Martinez-Noel, G.; Curatti, L.; Hernandez, J.A.; Rubio, L.M. NifB and NifEN protein levels are regulated by ClpX2 under nitrogen fixation conditions in Azotobacter vinelandii (2011), Mol. Microbiol., 79, 1182-1193.
[Li 2010] Li, Y.; Yamazaki, A.; Zou, L.; Biddle, E.; Zeng, Q.; Wang, Y.; Lin, H.; Wang, Q.; Yang, C.H. ClpXP protease regulates the type III secretion system of Dickeya dadantii 3937 and is essential for the bacterial virulence (2010), Mol. Plant Microbe Interact., 23, 871-878.
[Sjoegren 2011] Sjoegren, L.L.; Clarke, A.K. Assembly of the chloroplast ATP-dependent Clp protease in Arabidopsis is regulated by the ClpT accessory proteins (2011), Plant Cell, 23, 322-332.
[Kimber 2010] Kimber, M.S.; Yu, A.Y.; Borg, M.; Leung, E.; Chan, H.S.; Houry, W.A. Structural and theoretical studies indicate that the cylindrical protease ClpP samples extended and compact conformations (2010), Structure, 18, 798-808.
[Tryggvesson 2012] Tryggvesson, A.; Stahlberg, F.M.; Mogk, A.; Zeth, K.; Clarke, A.K. Interaction specificity between the chaperone and proteolytic components of the cyanobacterial Clp protease (2012), Biochem. J., 446, 311-320.
[Li 2014] Li, D.; Zhang, C.; Lu, N.; Mu, L.; He, Y.; Xu, L.; Yang, J.; Fan, Y.; Kang, Y.; Yang, C. Cloning and characterization of Clp protease proteolytic subunit 2 and its implication in clinical diagnosis of tuberculosis (2014), Int. J. Clin. Exp. Pathol., 7, 5674-5682.
[Gersch 2014] Gersch, M.; Kolb, R.; Alte, F.; Groll, M.; Sieber, S.A. Disruption of oligomerization and dehydroalanine formation as mechanisms for ClpP protease inhibition (2014), J. Am. Chem. Soc., 136, 1360-1366.
[Wahl 2014] Wahl, A.; Servais, F.; Drucbert, A.S.; Foulon, C.; Fontaine, L.; Hols, P. Control of natural transformation in salivarius Streptococci through specific degradation of sigmaX by the MecA-ClpCP protease complex (2014), J. Bacteriol., 196, 2807-2816.
[Bhat 2013] Bhat, N.H.; Vass, R.H.; Stoddard, P.R.; Shin, D.K.; Chien, P. Identification of ClpP substrates in Caulobacter crescentus reveals a role for regulated proteolysis in bacterial development (2013), Mol. Microbiol., 88, 1083-1092.
[Gersch 2015] Gersch, M.; Famulla, K.; Dahmen, M.; Goebl, C.; Malik, I.; Richter, K.; Korotkov, V.S.; Sass, P.; Ruebsamen-Schaeff, H.; Madl, T.; Broetz-Oesterhelt, H.; Sieber, S.A. AAA+ chaperones and acyldepsipeptides activate the ClpP protease via conformational control (2015), Nat. Commun., 6, 6320.
[Derrien 2012] Derrien, B.; Majeran, W.; Effantin, G.; Ebenezer, J.; Friso, G.; van Wijk, K.J.; Steven, A.C.; Maurizi, M.R.; Vallon, O. The purification of the Chlamydomonas reinhardtii chloroplast ClpP complex: additional subunits and structural features (2012), Plant Mol. Biol., 80, 189-202.
[Xie 2013] Xie, F.; Zhang, Y.; Li, G.; Zhou, L.; Liu, S.; Wang, C. The ClpP protease is required for the stress tolerance and biofilm formation in Actinobacillus pleuropneumoniae (2013), PLoS ONE, 8, e53600.
[Personne 2013] Personne, Y.; Brown, A.; Schuessler, D.; Parish, T. Mycobacterium tuberculosis ClpP proteases are co-transcribed but exhibit different substrate specificities (2013), PLoS ONE, 8, e60228.
[Amor 2016] Amor, A.J.; Schmitz, K.R.; Sello, J.K.; Baker, T.A.; Sauer, R.T. Highly dynamic interactions maintain kinetic stability of the ClpXP protease during the ATP-fueled mechanical cycle (2016), ACS Chem. Biol., 11, 1552-1560.
[Choules 2019] Choules, M.P.; Wolf, N.M.; Lee, H.; Anderson, J.R.; Grzelak, E.M.; Wang, Y.; Ma, R.; Gao, W.; McAlpine, J.B.; Jin, Y.Y.; Cheng, J.; Lee, H.; Suh, J.W.; Duc, N.M.; Paik, S.; Choe, J.H.; Jo, E.K.; Chang, C.L.; Lee, J.S.; Jaki, B.U.; Pauli, G.F.; Franzblau, S.G.; Cho, S. Rufomycin targets ClpC1 proteolysis in Mycobacterium tuberculosis and M. abscessus (2019), Antimicrob. Agents Chemother., 63, e02204 .
[Aguado 2015] Aguado, A.; Fernandez-Higuero, J.A.; Cabrera, Y.; Moro, F.; Muga, A. ClpB dynamics is driven by its ATPase cycle and regulated by the DnaK system and substrate proteins (2015), Biochem. J., 466, 561-570 .
[Zhang 2016] Zhang, Y.; Maurizi, M.R. Mitochondrial ClpP activity is required for cisplatin resistance in human cells (2016), Biochim. Biophys. Acta, 1862, 252-264 .
[Marsee 2018] Marsee, J.D.; Ridings, A.; Yu, T.; Miller, J.M. Mycobacterium tuberculosis ClpC1 N-terminal domain is dispensable for adaptor protein-dependent allosteric regulation (2018), Int. J. Mol. Sci., 19, 3651 .
[Weinhaeupl 2018] Weinhaeupl, K.; Brennich, M.; Kazmaier, U.; Lelievre, J.; Ballell, L.; Goldberg, A.; Schanda, P.; Fraga, H. The antibiotic cyclomarin blocks arginine-phosphate-induced millisecond dynamics in the N-terminal domain of ClpC1 from Mycobacterium tuberculosis (2018), J. Biol. Chem., 293, 8379-8393 .
[Trentini 2016] Trentini, D.B.; Suskiewicz, M.J.; Heuck, A.; Kurzbauer, R.; Deszcz, L.; Mechtler, K.; Clausen, T. Arginine phosphorylation marks proteins for degradation by a Clp protease (2016), Nature, 539, 48-53 .
[Tapken 2015] Tapken, W.; Kim, J.; Nishimura, K.; van Wijk, K.; Pilon, M. The Clp protease system is required for copper ion-dependent turnover of the PAA2/HMA8 copper transporter in chloroplasts (2015), New Phytol., 205, 511-517 .
[Leodolter 2015] Leodolter, J.; Warweg, J.; Weber-Ban, E. The Mycobacterium tuberculosis ClpP1P2 protease interacts asymmetrically with its ATPase partners ClpX and ClpC1 (2015), PLoS ONE, 10, e0125345 .
[Shi 2018] Shi, X.; Wu, T.; M Cole, C.; K Devaraj, N.; Joseph, S. Optimization of ClpXP activity and protein synthesis in an E. coli extract-based cell-free expression system (2018), Sci. Rep., 8, 3488 .